25-hydroxyvitamin D2-25-glucuronide
Sus scrofa, Comparative Toxicogenomics Database, MeSH C028862

Effects on cell and tissue processes:
- [deoxynivalenol affects regulation of cellular metabolic process] which results in decreased abundance of 25-hydroxyvitamin D2-25-glucuronide, in Intestinal Mucosa, Cell Line (PMID 35307453)
